Relations of Homo sapiens EGR4 in Comparative Toxicogenomics Database, through Pathway Commons
Gene-to-gene relations here were derived automatically, often by joining two papers through a shared chemical. They need not mean that one gene acts on the other.

EGR4 has its expression controlled by NOG [PMID 27188386]; NR1I2 [PMID 21127053].
EGR4 is affected by 17beta-estradiol [PMID 31614463]; CGP 52608 [PMID 28238834]; N(alpha)-methyl-L-tryptophan [PMID 31054353]; Resveratrol [PMID 23557933]; Silver [PMID 26551752]; Zinc deficiency [PMID 16979875]; acetylsalicylic acid [PMID 11906190]; aflatoxin B1 [PMID 27153756]; all-trans-retinoic acid [PMID 33167477]; benzo[a]pyrene [PMID 27901495]; benzo[a]pyrene diol epoxide I [PMID 20382639]; bis(2-ethylhexyl) phthalate [PMID 31163220]; bisphenol F [PMID 30265984, 33476716]; butanal [PMID 26079696]; copper(II) sulfate [PMID 19549813]; crocidolite asbestos [PMID 18687144]; cyclosporin A [PMID 25562108]; cylindrospermopsin [PMID 24921660]; disodium selenite [PMID 18175754]; dorsomorphin [PMID 27188386]; entinostat [PMID 26272509, 27188386]; fulvestrant [PMID 31601247]; hydrogen peroxide [PMID 20044591]; lead(0) [PMID 19921347]; leflunomide [PMID 28988120].
EGR4 is affected by methotrexate [PMID 24449571]; methyl methanesulfonate [PMID 23649840]; methylmercury chloride [PMID 28001369]; p-chloromercuribenzoic acid [PMID 27188386]; paracetamol [PMID 26690555, 33387578]; pentanal [PMID 26079696]; phorbol 13-acetate 12-myristate [PMID 16979875]; quercetin [PMID 21632981]; rifampicin [PMID 21127053]; silicon dioxide [PMID 23806026, 25895662]; valproic acid [PMID 24383497, 28001369, 29427782]; zoledronic acid [PMID 20977926].
EGR4 is in a complex with RORA.